MNXR160732: Phosphatidylinositol-4-phosphate 5-kinase (16:1(9Z)/18:2(9Z,12Z))

Reaction: 1-Phosphatidyl-1D-myo-inositol 4,5-bisphosphate(16:1(9Z)/18:2(9Z,12Z)) + ADP = 1-Phosphatidyl-1D-myo-inositol 4-phosphate(16:1(9Z)/18:2(9Z,12Z)) + ATP
Not balanced or not checked.

The same reaction in each source database:
- BiGG PI4P5K_HDE_LNA_c (Phosphatidylinositol-4-phosphate 5-kinase (16:1(9Z)/18:2(9Z,12Z))): ADP C10H12N5O10P2 + H+ + 1-Phosphatidyl-1D-myo-inositol 4,5-bisphosphate(16:1(9Z)/18:2(9Z,12Z)) = ATP C10H12N5O13P3 + 1-Phosphatidyl-1D-myo-inositol 4-phosphate(16:1(9Z)/18:2(9Z,12Z))
